UBA2: pathway-derived functional interactions
Reactome functional interaction network. Organism: Homo sapiens.

- UBA2 acts on [catalysis, same complex, shared input] SUMO1, SUMO2, SUMO3.
- UBA2 acts on [catalysis, shared input] UBE2I.
- UBA2 acts on and is acted on by [catalysis, same complex, shared input] SAE1.
- UBA2 is acted on by [activation] RWDD3.